RHEA:64640: N-acetyl-alpha-neuraminosyl-(2->3)-beta-D-galactosyl-(1->4)-D-glucose + H2O = lactose + N-acetylneuraminate

Left side:
- N-acetyl-alpha-neuraminosyl-(2->3)-beta-D-galactosyl-(1->4)-D-glucose [α-N-acetylneuraminosyl-(2→3)-β-D-galactosyl-(1→4)-D-glucose(1−)]: CHEBI:156068; formula C23H38NO19, charge -1; SMILES CC(=O)N[C@H]1[C@H]([C@H](O)[C@H](O)CO)O[C@@](O[C@H]2[C@@H](O)[C@@H](CO)O[C@@H](O[C@H]3[C@H](O)[C@@H](O)C(O)O[C@@H]3CO)[C@@H]2O)(C(=O)[O-])C[C@@H]1O
- H2O [water]: CHEBI:15377; formula H2O, charge 0; SMILES O
Right side:
- lactose: CHEBI:17716; formula C12H22O11, charge 0; SMILES OC[C@H]1O[C@@H](O[C@H]2[C@H](O)[C@@H](O)C(O)O[C@@H]2CO)[C@H](O)[C@@H](O)[C@H]1O
- N-acetylneuraminate: CHEBI:35418; formula C11H18NO9, charge -1; SMILES CC(=O)N[C@H]1[C@H]([C@H](O)[C@H](O)CO)OC(O)(C(=O)[O-])C[C@@H]1O
Reaction SMILES (left to right): [H][C@@]1([C@H](O)[C@H](O)CO)O[C@@](O[C@H]2[C@@H](O)[C@@H](CO)O[C@@H](O[C@H]3[C@H](O)[C@@H](O)C(O)O[C@@H]3CO)[C@@H]2O)(C(=O)[O-])C[C@H](O)[C@H]1NC(C)=O.[H]O[H]>>OC[C@H]1O[C@@H](O[C@H]2[C@H](O)[C@@H](O)C(O)O[C@@H]2CO)[C@H](O)[C@@H](O)[C@H]1O.[H][C@@]1([C@H](O)[C@H](O)CO)OC(O)(C(=O)[O-])C[C@H](O)[C@H]1NC(C)=O
Status: approved, chemically balanced.

Enzymes curated in Swiss-Prot (3 proteins, 3 organisms):
- Homo sapiens (Human): NEU2, Sialidase-2 (Q9Y3R4; physiological direction left-to-right; experimental; PMID:14613940, PMID:22228546)
- Mus musculus (Mouse): Neu2, Sialidase-2 (Q9JMH3; physiological direction left-to-right; by similarity)
- Rattus norvegicus (Rat): Neu2, Sialidase-2 (Q64627; physiological direction left-to-right; by similarity)

Literature: PMID:22228546, PMID:14613940
